Cathine (cpd05215) in ModelSEED biochemistry

formula C9H14NO, charge 1, mass 152.0; SMILES C[C@H]([NH3+])[C@@H](O)c1ccccc1; InChIKey DLNKOYKMWOXYQA-IONNQARKSA-O

Synonyms: (+)-Norpseudoephedrine; (+)-norpseudoephedrine; (1S,2S)-(+)-norpseudoephedrine; (1S,2S)-2-amino-1-phenylpropan-1-ol; (1S,2S)-norpseudoephedrine; D-Cathine; D-cathine; norpseudoephedrine

KEGG C08300; MetaCyc CPD-9953

Formed in:
- Cathinone + Donor-H2 <=> Cathine + Acceptor (rxn25506)
Consumed in:
- Cathine => 2 H+ + Cathinone (rxn12109)
- S-Adenosyl-L-methionine + Cathine <=> S-Adenosyl-homocysteine + H+ + (+)-Pseudoephedrine (rxn12110, EC 2.1.1.-)
- NAD + Cathine <=> NADH + H+ + Cathinone (rxn57325)